SC5D: pathway-derived functional interactions
Reactome functional interaction network. Organism: Homo sapiens.

- SC5D is acted on by [expression control] SREBF1, SREBF2.